Ticrynafen
Homo sapiens, Comparative Toxicogenomics Database, MeSH D013989

Ticrynafen results in increased expression of mRNA:
- BMP6, CXCL8, EREG, IL1A, IL1B, MET, PTGS2, SLC7A11, SLPI (PMID 32816093)
- HMOX1, UGT1A1 (PMID 18227147)

Ticrynafen results in decreased activity of protein:
- CYP2B6 (PMID 21915887)
- CYP2C9 (PMID 15860655)
- SLC12A2 (PMID 29959396)
- SLCO1B1 (PMID 39023798)

Ticrynafen results in increased activity of protein:
- REN (PMID 6756707)

Interactions in context:
- Ticrynafen inhibits the reaction [CYP2B6 protein results in increased chemical synthesis of hydroxybupropion] (PMID 21915887)
- Ticrynafen inhibits the reaction [CYP2B6 protein results in increased metabolism of Bupropion] (PMID 21915887)
- CYP2C9 protein affects the metabolism of Ticrynafen (PMID 21321060)
- CYP2C9 protein results in increased metabolism of Ticrynafen (PMID 12464242)
- CYP2C9 protein results in increased susceptibility to Ticrynafen (PMID 28762043)
- Ticrynafen inhibits the reaction [CYP2C9 protein results in increased metabolism of Diclofenac] (PMID 16049126)
- [Ticrynafen results in decreased activity of CYP2C9 protein] which affects the metabolism of Diclofenac (PMID 31854189)
- [[Ticrynafen results in decreased activity of CYP2C9 protein] which affects the metabolism of Diclofenac] which affects the abundance of 4'-hydroxydiclofenac (PMID 31854189)
- [Ticrynafen results in decreased activity of CYP2C9 protein] which affects the metabolism of Warfarin analog (PMID 31854189)
- [[Ticrynafen results in decreased activity of CYP2C9 protein] which affects the metabolism of Warfarin analog] which affects the abundance of 7-hydroxywarfarin (PMID 31854189)
- Ticrynafen inhibits the reaction [SLC12A2 protein results in increased uptake of Rubidium] (PMID 29959396)

Effects on cell and tissue processes:
- Ticrynafen affects glutathione metabolic process, in Hepatocytes, Cell Line, Tumor (PMID 26921665)
- [Ticrynafen affects glutathione metabolic process] which results in decreased abundance of Glutathione, in Hepatocytes, Cell Line, Tumor (PMID 26921665)
- Ticrynafen results in increased positive regulation of apoptotic process, in Hep G2 Cells (PMID 28762043)
- CYP2C9 protein promotes the reaction [Ticrynafen results in increased positive regulation of cell death], in Hep G2 Cells (PMID 28762043)
- Ticrynafen results in increased positive regulation of cytosolic calcium ion concentration, in Hep G2 Cells (PMID 28762043)
- Ticrynafen results in decreased positive regulation of mitochondrial membrane potential, in Hep G2 Cells (PMID 28762043)
- CYP2C9 protein promotes the reaction [Ticrynafen results in increased positive regulation of reactive oxygen species biosynthetic process], in Hep G2 Cells (PMID 28762043)
- Ticrynafen results in increased positive regulation of reactive oxygen species biosynthetic process, in Hepatocytes, Cell Line, Tumor (PMID 26921665)
- Ticrynafen results in increased positive regulation of reactive oxygen species biosynthetic process, in Hep G2 Cells (PMID 28762043)
- CYP2C9 protein promotes the reaction [Ticrynafen results in increased positive regulation of superoxide anion generation], in Hep G2 Cells, Mitochondria (PMID 28762043)
- Ticrynafen results in increased positive regulation of superoxide anion generation, in Hep G2 Cells, Mitochondria (PMID 28762043)
- Ticrynafen results in decreased regulation of blood pressure, in Cardiovascular System (PMID 7004678)
- Ticrynafen results in decreased regulation of blood pressure, in Blood Vessels (PMID 369652)
